AchB, Cytochrome P450 (MITE MITE0000497; uniprot UPI0008358069)

Cofactors: Heme, Fe
Biaryl bond formation between Tyr and His

Reaction 1: biaryl bond formation, oxidation. AchB catalyses biaryl bond formation between Tyr and His of Nle-KYWH substrate
  CCCCC([NH3+])C(=O)NC(CCCCN)C(=O)NC(Cc1ccc(O)cc1)C(=O)NC(Cc1c[nH]c2ccccc12)C(=O)NC(Cc1c[nH]cn1)C(=O)O => CCCCC([NH3+])C(=O)NC(CCCCN)C(=O)NC1Cc2ccc(O)c(c2)-n2cnc(c2)CC(C(=O)O)NC(=O)C(Cc2c[nH]c3ccccc23)NC1=O (In vitro reaction was performed using Nle-KYWH substrate (Nle:norleucine) instead of MKYWH to avoid off-pathway sulfoxidation of Met.) [intermediate]
  reaction SMARTS: [#8:1]=[#6:2](-[#6:49](-[#6:51]-[#6:52]-[#6:53]-[#6:54])-[#7;+:50])-[#7:3]-[#6:4](-[#6:10](=[#8:48])-[#7:11]-[#6:12](-[#6:21](=[#8:47])-[#7:22]-[#6:23](-[#6:34](=[#8:46])-[#7:35]-[#6:36](-[#6:43](=[#8:45])-[#8:44])-[#6:37]-[#6:38]1:[#7:42]:[#6:41]:[#7:40]:[#6:39]:1)-[#6:24]-[#6:25]1:[#6:33]2:[#6:28](:[#6:29]:[#6:30]:[#6:31]:[#6:32]:2):[#7:27]:[#6:26]:1)-[#6:13]-[#6:14]1:[#6:19]:[#6:18]:[#6:17](-[#8:20]):[#6:16]:[#6:15]:1)-[#6:5]-[#6:6]-[#6:7]-[#6:8]-[#7:9]>>[#8:1]=[#6:2](-[#6:49](-[#6:51]-[#6:52]-[#6:53]-[#6:54])-[#7;+:50])-[#7:3]-[#6:4](-[#6:10](=[#8:48])-[#7:11]-[#6:12]1-[#6:21](=[#8:47])-[#7:22]-[#6:23](-[#6:34](=[#8:46])-[#7:35]-[#6:36](-[#6:43](=[#8:45])-[#8:44])-[#6:37]-[#6:38]2:[#6:39]:[#7:40](:[#6:41]:[#7:42]:2)-[#6:16]2:[#6:17](-[#8:20]):[#6:18]:[#6:19]:[#6:14](:[#6:15]:2)-[#6:13]-1)-[#6:24]-[#6:25]1:[#6:33]2:[#6:28](:[#6:29]:[#6:30]:[#6:31]:[#6:32]:2):[#7:27]:[#6:26]:1)-[#6:5]-[#6:6]-[#6:7]-[#6:8]-[#7:9]
  evidence: In vitro assay; doi:10.1021/jacsau.6c00500

References: doi:10.1021/jacsau.6c00500